MYPN
Organism: Homo sapiens
Identifier: Q86TC9
Protein name: Myopalladin

Regulation collected from pathway and interaction resources:
1. AR (Androgen receptor) regulates transcription of MYPN [HTRIdb; PMID 20610535]
2. Binding partners, no direction known: ACTN2 [HPRD, SPIKE; PMID 11309420, 16713569]; ANKRD1 [HINT, HPRD, Lit-BM-17; PMID 11309420, 14583192]; NEB [BioGRID, DOMINO, HINT, HPRD, Lit-BM-17; PMID 12482578, 11309420]

Intercellular roles and location: intracellular